sep00130 in Staphylococcus epidermidis ATCC 12228
Subsystem of Genome-scale metabolic model of Staphylococcus epidermidis ATCC 12228 (BioModels MODEL2012220002), a genome-scale metabolic model of Staphylococcus epidermidis ATCC 12228. It holds 9 reactions and 8 genes.

reaction | equation | compartment | EC | gene rule | PMID
ICHORS: Isochorismate synthase | Chorismate <-> Isochorismate | cytosol | 5.4.4.2 | NP_764298.1 | -
SHCHCS2: 2-succinyl-6-hydroxy-2,4-cyclohexadiene 1-carboxylate synthase | Isochorismate + Succinate semialdehyde-thiamin diphosphate anion -> 2-Succinyl-6-hydroxy-2,4-cyclohexadiene-1-carboxylate + Pyruvate + Thiamine diphosphate + H+ | cytosol | - | NP_764299.1 | -
SUCBZS: O-succinylbenzoate-CoA synthase | 2-Succinyl-6-hydroxy-2,4-cyclohexadiene-1-carboxylate -> H2O + O-Succinylbenzoate | cytosol | 4.2.1.113, 4.2.1.- | NP_765018.1 | -
SUCBZL: O-succinylbenzoate-CoA ligase | ATP + CoA + O-Succinylbenzoate -> AMP + Diphosphate + O-Succinylbenzoyl-CoA | cytosol | 6.2.1.26 | NP_765019.1 | -
NPHS: Naphthoate synthase | O-Succinylbenzoyl-CoA -> CoA + 1,4-Dihydroxy-2-naphthoate | cytosol | 4.1.3.36 | NP_764301.1 | -
DHNAOT: 1,4-dihydroxy-2-naphthoate octaprenyltransferase | 1,4-Dihydroxy-2-naphthoate + All-trans-Octaprenyl diphosphate -> 2-Demethylmenaquinone 8 + CO2 + 2 H+ + Diphosphate | cytosol | - | NP_764296.1 | -
SEPHCHCS: 2-succinyl-5-enolpyruvyl-6-hydroxy-3-cyclohexene-1-carboxylate synthase | 2-Oxoglutarate + H+ + Isochorismate -> 2-succinyl-5-enolpyruvyl-6-hydroxy-3-cyclohexene-1-carboxylate + CO2 | cytosol | 2.2.1.9 | NP_764299.1 | -
SHCHCS3: 2-succinyl-6-hydroxy-2,4-cyclohexadiene 1-carboxylate synthase | 2-succinyl-5-enolpyruvyl-6-hydroxy-3-cyclohexene-1-carboxylate -> 2-Succinyl-6-hydroxy-2,4-cyclohexadiene-1-carboxylate + Pyruvate | cytosol | 4.2.99.20 | NP_764300.1 | -
URFGTT | 2-Octaprenyl-6-methoxy-1,4-benzoquinone + S-Adenosyl-L-methionine -> 2-Octaprenyl-3-methyl-6-methoxy-1,4-benzoquinone + S-Adenosyl-L-homocysteine + H+ | cytosol | 2.1.1.201, 2.1.1.163 | NP_764713.1 | -

Genes: NP_764296.1, NP_764298.1, NP_764301.1, NP_764299.1, NP_765019.1, NP_765018.1, NP_764300.1, NP_764713.1